Organism: Clostridium botulinum (strain Eklund 17B / Type B)

Sub-pathway: L-tryptophan from chorismate
Step 5 of 5: Tryptophan synthase beta chain, gene trpB (CLL_A1973), UniProt B2TM49, EC 4.2.1.20
  (1S,2R)-1-C-(indol-3-yl)glycerol 3-phosphate + L-serine = D-glyceraldehyde 3-phosphate + L-tryptophan + H2O [RHEA:10532]
  Cofactors: pyridoxal 5'-phosphate
  Evidence for the pathway: by sequence model

Pathway: L-tryptophan biosynthesis (amino-acid biosynthesis) in Clostridium botulinum (strain Eklund 17B / Type B).
